Glycerol phenylbutyrate (JAN/USAN)
KEGG drug D10127
Also called: Ravicti (TN)

[Properties]
Formula: C33H38O6
Exact mass: 530.2668
Mol weight: 530.65

[Efficacy]
Urea cycle disorder agent, Nitrogen binding agent

[Diseases]
Urea cycle disorders

[Interactions]
CYP induction: CYP3A

[Class]
Metabolizing enzyme inducer
DG02853  CYP3A/CYP3A4 inducer

[Classification]
Anatomical Therapeutic Chemical (ATC) classification > A ALIMENTARY TRACT AND METABOLISM > A16 OTHER ALIMENTARY TRACT AND METABOLISM PRODUCTS > A16A OTHER ALIMENTARY TRACT AND METABOLISM PRODUCTS > A16AX Various alimentary tract and metabolism products > A16AX09 Glycerol phenylbutyrate
USP drug classification > Genetic, Enzyme, or Protein Disorder: Replacement, Modifiers, Treatment > Glycerol Phenylbutyrate
Therapeutic category of drugs in Japan > 3  Agents affecting metabolism > 39  Other agents affecting metabolism > 399  Miscellaneous > 3999  Others
Drug groups > Metabolizing enzyme inducer > DG02853  CYP3A/CYP3A4 inducer
New drug approvals in Europe [br08329.html] > European public assessment reports (EPAR) authorised medicine
New drug approvals in Japan [br08318.html] > Drugs with new active ingredients
New drug approvals in the USA, Europe and Japan [br08328.html] > Approval dates by FDA, EMA and PMDA
Drug metabolizing enzymes and transporters [br08309.html] > Drug metabolizing enzymes
Pharmacogenomic biomarkers [br08341.html] > Germline mutations in genetic disorder treatments

[Comment]
Therapeutic category: 3999
ATC code: A16AX09
Product: D10127<JP/US>

[Cross-references]
CAS: 611168-24-2
PubChem: 135626845
LigandBox: D10127
